# serC regulon

Organism: Rhizobium leguminosarum bv. viciae 3841
Source: RegPrecise 3
Regulator type: RNA regulatory element
Size: 2 genes in 1 operons
Method: comparative genomics reconstruction; positions are relative to the first gene's start codon

Regulated operons:
Operon serC-serA
  Element: GCGGCGGGACACCCT... at -53 (score 64.9)
  serC (RL3961): Phosphoserine aminotransferase (EC 2.6.1.52)
  serA (RL3960): D-3-phosphoglycerate dehydrogenase (EC 1.1.1.95)

Biological process: Serine biosynthesis
Regulator family: RF00517
Regulog: serC - Rhizobiales
